Data on one enzyme class from the literature (BRENDA) (part 3 of 3)
Reaction: a nucleoside diphosphate + H2O = a nucleoside phosphate + phosphate
Natural substrates and products in Rattus norvegicus Sprague-Dawley: ADP + H2O -> AMP + phosphate [Fausther 2012]; ATP + 2 H2O -> AMP + 2 phosphate [Fausther 2012]
Natural substrates and products in Pyrobaculum aerophilum ATCC 51768 / Pyrobaculum aerophilum DSM 7523 / Pyrobaculum aerophilum IM2 / Pyrobaculum aerophilum JCM 9630 / Pyrobaculum aerophilum NBRC 100827: ADP + H2O -> AMP + phosphate [Tomoike 2016]; CDP + H2O -> CMP + phosphate [Tomoike 2016]
Natural substrates and products in Sporothrix schenckii EH-206: GDP + H2O -> GMP + phosphate [Lopez-Esparza 2013]

Enzyme: EC 3.6.1.6: nucleoside diphosphate phosphatase.
Protein in Rattus norvegicus Sprague-Dawley: Entpd1 (P97687), Entpd8 (Q5DRK1) (Entpd1 (P97687): NTPDase1; Entpd8 (Q5DRK1): NTPDase8) [Fausther 2012]
Protein in Pyrobaculum aerophilum ATCC 51768 / Pyrobaculum aerophilum DSM 7523 / Pyrobaculum aerophilum IM2 / Pyrobaculum aerophilum JCM 9630 / Pyrobaculum aerophilum NBRC 100827: PAE2307 (Q8ZVF7) [Tomoike 2016]
Protein in Sporothrix schenckii EH-206: studied in [Lopez-Esparza 2013]

References:
[Fausther 2012] Fausther, M.; Lecka, J.; Soliman, E.; Kauffenstein, G.; Pelletier, J.; Sheung, N.; Dranoff, J.; Sevigny, J. Coexpression of ecto-5'-nucleotidase/CD73 with specific NTPDases differentially regulates adenosine formation in the rat liver (2012), Am. J. Physiol. Gastrointest. Liver Physiol., 302, 447-459.
[Lopez-Esparza 2013] Lopez-Esparza, A.; Alvarez-Vargas, A.; Mora-Montes, H.M.; Hernandez-Cervantes, A.; Del Carmen Cano-Canchola, M.; Flores-Carreon, A. Isolation of Sporothrix schenckii GDA1 and functional characterization of the encoded guanosine diphosphatase activity (2013), Arch. Microbiol., 195, 499-506.
[Tomoike 2016] Tomoike, F.; Tsunetou, A.; Kim, K.; Nakagawa, N.; Kuramitsu, S.; Masui, R. A putative adenosine kinase family protein possesses adenosine diphosphatase activity (2016), Biosci. Biotechnol. Biochem., 80, 2138-2143 .